A compound

Properties:
* Formula: C25H41NO7
* Exact mass: 467.2883
* Mol weight: 467.59

Classification:
* Phytochemical compounds > Alkaloids > Alkaloids derived by amination reactions > Terpenoid alkaloids

The compound described above: Lycoctonine
KEGG compound C08697

Cross-references:
* CAS: 26000-17-9
* PubChem: 10890
* ChEBI: 6590
* KNApSAcK: C00001653
* J-GLOBAL: J17.262F
